A lipid-related gene of Caenorhabditis elegans (LIPID MAPS Proteome Database).

Catalytic Activity: ATP + 1,2-diacyl-sn-glycerol = ADP + 1,2- diacyl-sn-glycerol 3-phosphate.
Similarity: Belongs to the eukaryotic diacylglycerol kinase family.
Similarity: Contains 1 DAGKc domain.
Similarity: Contains 2 phorbol-ester/DAG-type zinc fingers.
Similarity: Contains SAM (sterile alpha motif) domain.
GO function: ATP binding (IEA); diacylglycerol kinase activity (IEA); NAD+ kinase activity (IEA)
GO process: intracellular signal transduction (IEA); protein kinase C-activating G-protein coupled receptor signaling pathway (IEA)
Domains: ATP-NAD kinase-like domain; Diacylglycerol kinase, accessory domain; Diacylglycerol kinase, catalytic domain; Protein kinase C-like, phorbol ester/diacylglycerol-binding domain; Sterile alpha motif domain; Sterile alpha motif, type 1; Sterile alpha motif/pointed domain

The entry described above is dgk-4, Protein DGK-4 (Caenorhabditis elegans).